Category: Endothelin/sarafotoxin
Organism: Homo sapiens
Source: UniProt family, family

Members (3):
1. EDN1, EDN2, EDN3